Relations of Homo sapiens S-adenosyl-L-methionine in Recon X, through Pathway Commons
Pathway Commons derived these pairs by rule from the database's reactions. Any PMIDs belong to those reactions, and may not test the pair.

S-adenosyl-L-methionine is produced from 2-Hydroxy-3-methoxyestrone [PMID 9380738, 11559542]; 2-hydroxyestradiol 3-methyl ether [PMID 9380738, 11559542]; 2-methoxy-17beta-estradiol [PMID 11559542]; 2-methoxyestrone [PMID 9380738, 11559542]; 4-methoxy-17beta-estradiol [PMID 9380738, 11559542]; 4-methoxyestrone [PMID 9380738, 11559542]; L-methionine; N,N-dimethylethanolamine phosphate [PMID 2403362]; N-methylethanolaminium phosphate(1-) [PMID 2403362]; S-adenosyl-L-homocysteine [PMID 2001229, 2403362, 9380738, 11559542]; choline phosphate(1-) [PMID 2403362]; creatine [PMID 2001229].
S-adenosyl-L-methionine is used to produce (-)-Salsoline [PMID 8891913, 10556560]; (R)-1,2-dimethyl-5,6-dihydroxy-tetrahydroisoquinoline [PMID 11008878]; (S)-N-Methylsalsolinol [PMID 8891913, 10556560]; 1,2-diacyl-sn-glycero-3-phosphocholine(1+) [PMID 9989271, 12431977]; 1-methylnicotinamide [PMID 8182091]; 2-Hydroxy-3-methoxyestrone [PMID 9380738, 11559542]; 2-decaprenyl-6-methoxy-3-methyl-1,4-benzoquinone [PMID 1965190, 7380842, 10777520]; 2-hydroxyestradiol 3-methyl ether [PMID 9380738, 11559542]; 2-methoxy-17beta-estradiol [PMID 11559542]; 2-methoxyestrone [PMID 9380738, 11559542]; 3-O-methyldopa [PMID 12075857]; 3-decaprenyl-4-hydroxy-5-methoxybenzoic acid [PMID 1965190, 7380842, 10777520]; 3-methoxytyramine [PMID 1847521]; 4-methoxy-17beta-estradiol [PMID 9380738, 11559542]; 4-methoxyestrone [PMID 9380738, 11559542]; 4-methylpyridine-3-sulfonic acid [PMID 6884990, 12810727]; 5-Methoxytryptophol [PMID 7743212, 11821057]; 5-methoxyindole-3-acetic acid [PMID 7989373, 8397829, 8574683]; DNA 5-methylcytosine [PMID 1594447]; L-Normetanephrine; N(2)-[4-(indol-3-yl)butanoyl]-L-glutamine [PMID 7897657]; N(tele)-methylhistaminium [PMID 7943261]; N,N-dimethylethanolamine phosphate [PMID 2403362]; N-methylethanolaminium phosphate(1-) [PMID 2403362]; N-methylserotonin.
S-adenosyl-L-methionine is used to produce N-methyltyraminium [PMID 9813302, 10552930]; Protein N6,N6,N6-trimethyl-L-lysine [PMID 14765126]; Protein N6,N6-dimethyl-L-lysine [PMID 14765126]; S-adenosyl-L-homocysteine [PMID 1528988, 1594447, 1847521, 1965190, 2001229, 2403362 and 29 more]; S-adenosylmethioninaminium [PMID 2460457]; Salsoline-1-carboxylate [PMID 8891913, 10556560]; adrenaline; choline phosphate(1-) [PMID 2403362]; coenzyme Q10 [PMID 1965190, 7380842, 10777520, 11051212]; creatine [PMID 2001229]; harman [PMID 1528988]; homovanillic acid [PMID 1847521]; melatonin [PMID 8397829]; methylcobalamin [PMID 10377254]; phosphatidyl-N,N-dimethylethanolamine [PMID 12431977]; sarcosine [PMID 10843803, 11810299].
S-adenosyl-L-methionine reacts with (3,4-dihydroxyphenyl)acetate [PMID 1847521]; (5-hydroxyindol-3-yl)acetic acid [PMID 7989373, 8397829, 8574683]; (S)-salsolinol [PMID 8891913, 10556560, 11008878]; 2-decaprenyl-6-methoxy-1,4-benzoquinone [PMID 1965190, 7380842, 10777520]; 2-hydroxy-17beta-estradiol [PMID 9380738, 11559542]; 2-hydroxyestrone [PMID 9380738, 11559542]; 3-decaprenyl-4,5-dihydroxybenzoic acid [PMID 1965190, 7380842, 10777520]; 3-demethylubiquinone-10 [PMID 1965190, 7380842, 10777520, 11051212]; 4-hydroxyestrone [PMID 9380738, 11559542]; 5-Hydroxytryptophol [PMID 7743212, 11821057]; L-dopa [PMID 12075857]; N,N-dimethylethanolamine phosphate [PMID 2403362]; N-acetylserotonin [PMID 8397829]; N-benzoylglycinate [PMID 4436409]; N-methylethanolaminium phosphate(1-) [PMID 2403362]; O-phosphonatoethanaminium(1-) [PMID 2403362]; Peptidyl-L-lysine [PMID 14765126]; Protein N6,N6-dimethyl-L-lysine [PMID 14765126]; Salsolinol 1-carboxylate [PMID 8891913, 10556560]; adrenaline [PMID 7897657]; beta-carboline [PMID 1528988]; cob(II)alamin [PMID 10377254]; deoxyribonucleic acid [PMID 1594447]; dopaminium(1+) [PMID 1847521]; glycine [PMID 10843803, 11810299].
S-adenosyl-L-methionine reacts with guanidinoacetic acid [PMID 2001229]; histaminium [PMID 7943261]; indole-3-acetate [PMID 8527006]; nicotinamide [PMID 8182091]; noradrenaline; phosphatidyl-N,N-dimethylethanolamine [PMID 12431977]; phosphatidyl-N-methylethanolamine [PMID 12431977]; phosphatidylethanolamine [PMID 9989271]; serotonin(1+); tyraminium [PMID 9813302, 10552930].